MNXR102588: Prostaglandin G/H synthase

Reaction: (5Z,8Z,11Z,14Z)-eicosatetraenoate (MNXM1107770) + H(+) (MNXM1) + 2 O2 (MNXM735438) + NADPH (MNXM738702) = NADP(+) (MNXM5) + prostaglandin H2 (MNXM730289) + H2O (WATER)
Mass and charge balanced.
Compounds:
- (5Z,8Z,11Z,14Z)-eicosatetraenoate (MNXM1107770; chebi:32395), C20H31O2, charge -1, SMILES CCCCC/C=C\C/C=C\C/C=C\C/C=C\CCCC(=O)[O-]
- H(+) (MNXM1; mnx:PROTON), H, charge 1, SMILES [H+]
- O2 (MNXM735438; chebi:15379), O2, charge 0, SMILES O=O
- NADPH (MNXM738702; chebi:57783), C21H26N7O17P3, charge -4, SMILES NC(=O)C1=CN([C@@H]2O[C@H](COP(=O)([O-])OP(=O)([O-])OC[C@H]3O[C@@H](N4C=NC5=C4N=CN=C5N)[C@H](OP(=O)([O-])[O-])[C@@H]3O)[C@@H](O)[C@H]2O)C=CC1
- NADP(+) (MNXM5; chebi:58349), C21H25N7O17P3, charge -3, SMILES NC(=O)C1=CC=C[N+]([C@@H]2O[C@H](COP(=O)([O-])OP(=O)([O-])OC[C@H]3O[C@@H](N4C=NC5=C4N=CN=C5N)[C@H](OP(=O)([O-])[O-])[C@@H]3O)[C@@H](O)[C@H]2O)=C1
- prostaglandin H2 (MNXM730289; chebi:57405), C20H31O5, charge -1, SMILES CCCCC[C@H](O)/C=C/[C@@H]1[C@@H](C/C=C\CCCC(=O)[O-])[C@@H]2C[C@H]1OO2
- H2O (WATER; mnx:WATER), H2O, charge 0, SMILES [H]O[H]

The same reaction in each source database:
- BiGG PGS (Prostaglandin G/H synthase): H2O H2O + Nicotinamide adenine dinucleotide phosphate + Prostaglandin H2 = H+ + Nicotinamide adenine dinucleotide phosphate - reduced + 2 O2 O2 + Arachidonic acid
- BiGG PGSr (Prostaglandin G/H synthase): H2O H2O + Nicotinamide adenine dinucleotide phosphate + Prostaglandin H2 = H+ + Nicotinamide adenine dinucleotide phosphate - reduced + 2 O2 O2 + Arachidonic acid
- VMH PGS: 2 O2 + h + Nicotinamide adenine dinucleotide phosphate - reduced + arachidonate => Water + Nicotinamide adenine dinucleotide phosphate + prostaglandin H2(1-)
- VMH PGSr: 2 O2 + arachidonate + h + Nicotinamide adenine dinucleotide phosphate - reduced => Water + Nicotinamide adenine dinucleotide phosphate + prostaglandin H2(1-)
